Deregulation of the EGFR/PI3K/PTEN/Akt/mTORC1 pathway in breast cancer: possibilities for therapeutic intervention
Deregulation of the EGFR/PI3K/PTEN/Akt/mTORC1 pathway in breast cancer: possibilities for therapeutic intervention. Nicole M. Davis, et al. Oncotarget. 2014 Jul;5(13):4603-4650. PMC4148087, F7

After chemotherapy or radiotherapy there can be activation of signaling pathways which can actually promote cell survival and may lead to therapy resistance. Chemotherapeutic drug treatment (shown in irregular black oval) frequently results in the induction of reactive oxygen species (ROS) (shown in black square). ROS can induce the calcium calmodulin kinase (CaM-K) cascade which can induce Ras which can subsequently activate both the Raf/MEK/ERK and PI3K/PTEN/Akt/mTOR cascades (most components of the two cascades which promote signaling are show in green ovals, transcription factors activated by events are shown in yellow diamonds, transcription factors inactivated by events shown in black diamonds). Induction of the Ras/Raf/MEK/ERK and PI3K/PTEN/Akt/mTOR pathways can result in the activation of many survival pathways, and regulate both cell cycle progression as well as protein translation. Some of the phosphorylation events mediated by Akt actually serve to inhibit the activities of key proteins such as the Foxo transcription factors and the murine double minute (MDM2) ubiquitin ligase (depicted in black ovals). MDM2 serves to regulate p53 protein stability by ubiquitination, however when it is phosphorylated by Akt it is inactivated. Moreover chemotherapeutic drugs and radiotherapy can induce the ataxia telangiectasia mutated (ATM) protein shown in a black oval, which can in turn phosphorylate and regulate p53. p53 can have complex positive and negative effects on cell growth (depicted in yellow diamond), it can regulate the expression of p21 cyclin dependent kinase inhibitory protein-1 (p21Cip1) which controls cell cycle progression. p53 can also control the transcription of genes such as Puma, Noxa and Bax which are involved in apoptosis (all of these molecules are shown in black ovals, as they tend to inhibit cell cycle progression or promote apoptosis). Both Akt and ERK can phosphorylate p21Cip1 which alters its activity and ability to inhibit cell growth (shown as black phosphorylation sites) and subsequently influence cell growth and therapy resistance. p27Kip1 can also be phosphorylated by both Akt and ERK, however the effects of these phosphorylation events are unclear. Akt phosphorylation of p27Kip1 may result in its cytoplasmic localization, while ERK phosphorylation of p27Kip1 may result in elevated levels of the protein. Hence phosphorylation of proteins by ERK and Akt can have dramatic effects on cell proliferation and contribute to the therapy resistance. Chemo- and radiotherapy also induce breaks in the DNA. In the presence of functional BRCA1 and BRCA2 (indicated in yellow ovals) these breaks may be repaired and normal gene transcription can occur. However when BRCA1 or BRCA2 are mutated, the repair of these genes may not occur and proper gene transcription might not occur. This figure serves as an introduction as to how activation of these pathways by chemotherapy and radiotherapy may contribute to therapeutic resistance.

Candidate Homo sapiens genes, from OCR of the figure and alias matching: ATM, MDM2, CCND1, BRCA2, BRCA1
